DYNLL1P4 (Homo sapiens): relations recorded in Comparative Toxicogenomics Database

DYNLL1P4 is affected by DDT [PMID 25014179].